TXLNA: innate immunity interactions
Curated in InnateDB. Organism: Homo sapiens.

- BTF3 interacts with TXLNA (physical association). two hybrid, PMID 25416956
- Complex of 12 interactors (physical association). anti tag coimmunoprecipitation, epithelial cell, embryonic kidney cell line, PMID 21903422
- Complex of 22 interactors (physical association). anti tag coimmunoprecipitation, epithelial cell, embryonic kidney cell line, PMID 21903422
- Complex of 4 interactors (physical association). anti tag coimmunoprecipitation, epithelial cell, embryonic kidney cell line, PMID 21903422
- Complex of 6 interactors (physical association). anti tag coimmunoprecipitation, epithelial cell, embryonic kidney cell line, PMID 21903422
- TXLNA interacts with ELAVL1 (physical association; TXLNA rna). anti bait coimmunoprecipitation, epithelial cell, cervical cancer cell line, PMID 19322201
- TXLNA interacts with IKBKG (physical association). anti tag coimmunoprecipitation, embryonic kidney cell line, PMID 14743216; tandem affinity purification, PMID 14743216